MNXR179585: RXN66-17-(NAD)

Reaction: NADH + 4alpha-hydroxyformyl-4beta-methyl-5alpha-cholest-8-en-3beta-ol + O2 = 4alpha-carboxy-4beta-methyl-5alpha-cholest-8-en-3beta-ol + NAD(+) + H2O
Mass and charge balanced.
Compounds:
- NADH (MNXM10; chebi:57945), C21H27N7O14P2, charge -2, SMILES NC(=O)C1=CN([C@@H]2O[C@H](COP(=O)([O-])OP(=O)([O-])OC[C@H]3O[C@@H](N4C=NC5=C4N=CN=C5N)[C@H](O)[C@@H]3O)[C@@H](O)[C@H]2O)C=CC1
- 4alpha-hydroxyformyl-4beta-methyl-5alpha-cholest-8-en-3beta-ol (MNXM726079; chebi:87046), C29H48O2, charge 0, SMILES CC(C)CCC[C@@H](C)[C@H]1CC[C@H]2C3=C(CC[C@]12C)[C@@]1(C)CC[C@H](O)[C@@](C)(C=O)[C@@H]1CC3
- O2 (MNXM735438; chebi:15379), O2, charge 0, SMILES O=O
- 4alpha-carboxy-4beta-methyl-5alpha-cholest-8-en-3beta-ol (MNXM726067; chebi:87047), C29H47O3, charge -1, SMILES CC(C)CCC[C@@H](C)[C@H]1CC[C@H]2C3=C(CC[C@]12C)[C@@]1(C)CC[C@H](O)[C@@](C)(C(=O)[O-])[C@@H]1CC3
- NAD(+) (MNXM8; chebi:57540), C21H26N7O14P2, charge -1, SMILES NC(=O)C1=CC=C[N+]([C@@H]2O[C@H](COP(=O)([O-])OP(=O)([O-])OC[C@H]3O[C@@H](N4C=NC5=C4N=CN=C5N)[C@H](O)[C@@H]3O)[C@@H](O)[C@H]2O)=C1
- H2O (WATER; mnx:WATER), H2O, charge 0, SMILES [H]O[H]
EC numbers: 1.14.13.72 (Transferred entry: 1.14.18.9)

The same reaction in each source database:
- ModelSEED rxn31021 (RXN66-17-(NAD); reac_1220): NADH + O2 + 4alpha-formyl-4beta-methyl-5alpha-cholesta-8-en-3beta-ol = H2O + NAD + 4alpha-carboxy-4beta-methyl-5alpha-cholesta-8-en-3beta-ol
- ModelSEED rxn37474 (RXN66-17.c.metaexp.NAD_NADH; RXN66-17-(NAD)): NADH + O2 + 4alpha-formyl-4beta-methyl-5alpha-cholesta-8-en-3beta-ol = H2O + NAD + 4alpha-carboxy-4beta-methyl-5alpha-cholesta-8-en-3beta-ol
- ModelSEED rxn37476 (RXN66-17.e.metaexp.NAD_NADH; RXN66-17-(NAD)): NADH + O2 + 4alpha-formyl-4beta-methyl-5alpha-cholesta-8-en-3beta-ol = H2O + NAD + 4alpha-carboxy-4beta-methyl-5alpha-cholesta-8-en-3beta-ol
- ModelSEED rxn37478 (RXN66-17.r.metaexp.NAD_NADH; RXN66-17-(NAD)): NADH + O2 + 4alpha-formyl-4beta-methyl-5alpha-cholesta-8-en-3beta-ol = H2O + NAD + 4alpha-carboxy-4beta-methyl-5alpha-cholesta-8-en-3beta-ol
